Reactions with no subsystem in Escherichia coli str. K-12 substr. MG1655
Subsystem of iAF1260b, a genome-scale metabolic model of Escherichia coli str. K-12 substr. MG1655. It holds 6 reactions and 13 genes.

1. DsbC:glutathione thiotransferase
   Protein disulfide isomerase II (oxidized) + 2 Reduced glutathione => Protein disulfide isomerase II (reduced) + Oxidized glutathione  (periplasm)
   Genes: dsbC [b2893]
   MetaNetX MNXR97793

2. DsbD reductase
   Fused thiol:disulfide interchange protein (oxidized) + Reduced thioredoxin => Fused thiol:disulfide interchange protein (reduced) + Oxidized thioredoxin  (cytosol)
   Genes: (dsbD [b4136] and trxA [b3781]) or (trxC [b2582] and dsbD [b4136])
   MetaNetX MNXR97794

3. DsbG:glutathione thiotransferase
   Periplasmic disulfide isomerase/thiol-disulphide oxidase (oxidized) + 2 Reduced glutathione => Periplasmic disulfide isomerase/thiol-disulphide oxidase (reduced) + Oxidized glutathione  (periplasm)
   Genes: dsbG [b0604]
   MetaNetX MNXR97795

4. Flavodoxin reductase (NADPH), EC 1.19.1.1
   Flavodoxin (oxidized) - obsolete + H+ + NADPH => Flavodoxin (reduced) - obsolete + NADP+  (cytosol)
   Genes: (fldB [b2895] and fpr [b3924]) or (fldA [b0684] and fpr [b3924])
   KEGG R11485; MetaNetX MNXR99598

5. Glutaredoxin reductase, EC 1.8.4.2
   Glutaredoxin (oxidized) + 2 Reduced glutathione => Glutaredoxin (reduced) + Oxidized glutathione  (cytosol)
   Genes: grxC [b3610] or grxB [b1064] or grxA [b0849] or grxD [b1654]
   MetaNetX MNXR100431

6. Phosphonate hydrogenase (periplasm)
   H2O + Phosphonate => Hydrogen + Phosphate  (periplasm)
   Genes: phoA [b0383]
   Rhea 29453, 29454; MetaNetX MNXR103149

Genes: dsbC, dsbD, trxA, trxC, dsbG, fldB, fpr, fldA, grxC, grxB, grxA, grxD, phoA